Organism: Rhizobium johnstonii (strain DSM 114642 / LMG 32736 / 3841) (Rhizobium leguminosarum bv. viciae)

Member: Phosphoenolpyruvate carboxykinase (ATP), gene pckA (RL0037), UniProt Q1MNG2, EC 4.1.1.49
  oxaloacetate + ATP = phosphoenolpyruvate + ADP + CO2 [RHEA:18617]
  Cofactors: Mn(2+)
  Location: Cytoplasm
  Function: Involved in the gluconeogenesis. Catalyzes the conversion of oxaloacetate (OAA) to phosphoenolpyruvate (PEP) through direct phosphoryl transfer between the nucleoside triphosphate and OAA.
  Evidence for the pathway: by sequence model
Member: Glucose-6-phosphate isomerase, gene pgi (RL0504), UniProt Q1MM06, EC 5.3.1.9
  alpha-D-glucose 6-phosphate = beta-D-fructose 6-phosphate [RHEA:11816]
  Location: Cytoplasm
  Function: Catalyzes the reversible isomerization of glucose-6-phosphate to fructose-6-phosphate.
  Evidence for the pathway: by sequence model

Pathway: gluconeogenesis (carbohydrate biosynthesis) in Rhizobium johnstonii (strain DSM 114642 / LMG 32736 / 3841) (Rhizobium leguminosarum bv. viciae).
